Enzyme class EC 4.3.1.-: Lyases > Carbon-nitrogen lyases > Ammonia-lyases

Members:

- EC 4.3.1.1: aspartate ammonia-lyase. L-aspartate = fumarate + NH4(+)
- EC 4.3.1.2: methylaspartate ammonia-lyase. (2S,3S)-3-methyl-L-aspartate = mesaconate + NH4(+)
- EC 4.3.1.3: histidine ammonia-lyase. L-histidine = trans-urocanate + NH4(+)
- EC 4.3.1.4: formimidoyltetrahydrofolate cyclodeaminase. 5-formimidoyltetrahydrofolate + 2 H(+) = (6R)-5,10-methenyltetrahydrofolate + NH4(+)
- EC 4.3.1.5: Transferred entry: 4.3.1.23 (tyrosine ammonia-lyase), 4.3.1.24 (phenylalanine ammonia-lyase) and 4.3.1.25 (phenylalanine/tyrosine ammonia-lyase)
- EC 4.3.1.6: beta-alanyl-CoA ammonia-lyase. beta-alanyl-CoA = acryloyl-CoA + NH4(+)
- EC 4.3.1.7: ethanolamine ammonia-lyase. ethanolamine = acetaldehyde + NH4(+)
- EC 4.3.1.8: Transferred entry: 2.5.1.61 (hydroxymethylbilane synthase)
- EC 4.3.1.9: glucosaminate ammonia-lyase. 2-amino-2-deoxy-D-gluconate = 2-dehydro-3-deoxy-D-gluconate + NH4(+)
- EC 4.3.1.10: serine-sulfate ammonia-lyase. L-serine O-sulfate + H2O = sulfate + pyruvate + NH4(+) + H(+)
- EC 4.3.1.11: Deleted entry
- EC 4.3.1.12: ornithine cyclodeaminase. L-ornithine = L-proline + NH4(+)
- EC 4.3.1.13: carbamoyl-serine ammonia-lyase. O-carbamoyl-L-serine + H2O + H(+) = pyruvate + 2 NH4(+) + CO2
- EC 4.3.1.14: 3-aminobutyryl-CoA ammonia-lyase. (3S)-3-aminobutanoyl-CoA = (2E)-butenoyl-CoA + NH4(+)
- EC 4.3.1.15: diaminopropionate ammonia-lyase. (1) (S)-2,3-diaminopropanoate + H2O + H(+) = pyruvate + 2 NH4(+). (2) (R)-2,3-diaminopropanoate + H2O + H(+) = pyruvate + 2 NH4(+)
- EC 4.3.1.16: threo-3-hydroxy-L-aspartate ammonia-lyase. (3S)-3-hydroxy-L-aspartate = oxaloacetate + NH4(+)
- EC 4.3.1.17: L-serine ammonia-lyase. L-serine = pyruvate + NH4(+)
- EC 4.3.1.18: D-serine ammonia-lyase. D-serine = pyruvate + NH4(+)
- EC 4.3.1.19: threonine ammonia-lyase. L-threonine = 2-oxobutanoate + NH4(+)
- EC 4.3.1.20: erythro-3-hydroxy-L-aspartate ammonia-lyase. (3R)-3-hydroxy-L-aspartate = oxaloacetate + NH4(+)
- EC 4.3.1.21: Transferred entry: 4.3.1.9 (glucosaminate ammonia-lyase)
- EC 4.3.1.22: 3,4-dihydroxyphenylalanine reductive deaminase. L-dopa + NADH + H(+) = 3-(3,4-dihydroxyphenyl)propanoate + NH4(+) + NAD(+)
- EC 4.3.1.23: tyrosine ammonia-lyase. L-tyrosine = (E)-4-coumarate + NH4(+)
- EC 4.3.1.24: phenylalanine ammonia-lyase. L-phenylalanine = (E)-cinnamate + NH4(+)
- EC 4.3.1.25: phenylalanine/tyrosine ammonia-lyase. (1) L-phenylalanine = (E)-cinnamate + NH4(+). (2) L-tyrosine = (E)-4-coumarate + NH4(+)
- EC 4.3.1.26: Transferred entry: 1.21.98.2 (dichlorochromopyrrolate synthase)
- EC 4.3.1.27: threo-3-hydroxy-D-aspartate ammonia-lyase. (3R)-3-hydroxy-D-aspartate = oxaloacetate + NH4(+)
- EC 4.3.1.28: L-lysine cyclodeaminase. L-lysine = L-pipecolate + NH4(+)
- EC 4.3.1.29: D-glucosaminate-6-phosphate ammonia lyase. 2-amino-2-deoxy-D-gluconate 6-phosphate = 2-dehydro-3-deoxy-6-phospho-D-gluconate + NH4(+)
- EC 4.3.1.30: dTDP-4-amino-4,6-dideoxy-D-glucose ammonia-lyase. dTDP-4-amino-4,6-dideoxy-alpha-D-glucose + AH2 + S-adenosyl-L-methionine = dTDP-3-dehydro-4,6-dideoxy-alpha-D-glucose + 5'-deoxyadenosine + L-methionine + A + NH4(+) + H(+)
- EC 4.3.1.31: L-tryptophan ammonia lyase. L-tryptophan = (E)-3-(indol-3-yl)acrylate + NH4(+)
- EC 4.3.1.32: 7,8-didemethyl-8-hydroxy-5-deazariboflavin synthase. 5-amino-5-(4-hydroxybenzyl)-6-(D-ribitylimino)-5,6-dihydrouracil + S-adenosyl-L-methionine = 7,8-didemethyl-8-hydroxy-5-deazariboflavin + 5'-deoxyadenosine + L-methionine + NH4(+) + H(+)
- EC 4.3.1.33: (R)-1-hydroxy-2-aminoethylphosphonate ammonia-lyase. (1R)-(2-amino-1-hydroxyethyl)phosphonate = phosphonoacetaldehyde + NH4(+)
